Relations between molecules in a Homo sapiens pathway from INOH.
These relations were computed from reaction records, so a cited paper may support only one of the underlying steps. Where INOH names a whole class, such as kinases, every member is listed, tested or not.

- RPS6KB1 changes the state of RPS6 [PMID 9528986, 10092671, 10373522, 10748124, 10912999, 11513750 and 250 more].
- RPS6KB1 controls phosphorylation of RPS6 [PMID 9528986, 10092671, 10373522, 10748124, 10912999, 11513750 and 250 more].
- 1-phosphatidyl-1D-myo-inositol 3,4,5-trisphosphate is consumed under control of PIK3CA, PIK3CB, PIK3CD [PMID 15653324, 15734146, 16307172, 17373657, 17641274, 18226095 and 1 more]; PTEN [PMID 9593664, 15653324, 15734146, 16307172, 17373657, 17641274 and 2 more].
- 1-phosphatidyl-1D-myo-inositol 3,4,5-trisphosphate is used to produce 1-phosphatidyl-1D-myo-inositol 4,5-bisphosphate [PMID 15653324, 15734146, 16307172, 16899554, 17364197, 17373657 and 6 more].
- Each of PIK3CA, PIK3CB, PIK3CD controls production of 1-phosphatidyl-1D-myo-inositol 4,5-bisphosphate [PMID 15653324, 15734146, 16307172, 17373657, 17641274, 18226095 and 1 more].
- PTEN controls production of 1-phosphatidyl-1D-myo-inositol 4,5-bisphosphate [PMID 9593664, 15653324, 15734146, 16307172, 17373657, 17641274 and 2 more].
- Found in complexes with one another: EIF4A1, EIF4E, EIF4G1 [PMID 9878069, 14681455, 17097148, 18443631, 18651095, 19239892 and 1 more].
- Found in complexes with one another: EIF4A2, EIF4E, EIF4G3 [PMID 14681455, 17097148, 18443631, 18651095, 19239892, 29169064].
- Found in complexes with one another: EIF4E, EIF4EBP1 [PMID 17097148].
- Found in complexes with one another: EIF4A1, EIF4G3 [PMID 14681455, 17097148, 18443631, 18651095, 19239892, 29169064].
- Found in complexes with one another: EIF4A2, EIF4G1 [PMID 14681455, 17097148, 18443631, 18651095, 19239892, 29169064].

Genes (12): EIF4A1, EIF4A2, EIF4E, EIF4EBP1, EIF4G1, EIF4G3, PIK3CA, PIK3CB, PIK3CD, PTEN, RPS6, RPS6KB1
Small molecules (2): 1-phosphatidyl-1D-myo-inositol 3,4,5-trisphosphate; 1-phosphatidyl-1D-myo-inositol 4,5-bisphosphate

Pathway: AKT(PKB)-TOR signaling ( Insulin receptor signaling )